7α-hydroxypregnenolone synthesis in the brain, decreased
Key event 1387, AOP-Wiki

Level of organisation: Cellular
Upstream events: CYP7B activity, inhibition
Downstream events: Locomotor activity, decreased; Dopamine release in the brain, decreased; Sexual behavior, decreased
Taxa (evidence): Japanese quail (high), Cynops pyrrhogaster (high), mouse (high), human (high), salmonid fish (high)
Life stages: During development and at adulthood
Sex: Unspecific

Part of:
- Inhibition of CYP7B activity leads to decreased reproductive success via decreased locomotor activity (AOP 218, as key event)
- Inhibition of CYP7B activity leads to decreased reproductive success via decreased sexual behavior (AOP 219, as key event)

How it works:
7α-hydroxypregnenolone is an active neurosteroid synthesized in the brain from pregnenolone via a reaction catalyzed by CYP7B (R08943). Pregnenolone can also be synthesized in most vertebrate brain by CYP11A from cholesterol (Tsutsui and Yamazaki, 1995; do Rego et al., 2016).
Compared to other brain regions of the male quail and newt, 7α-hydroxypregnenolone concentration is higher in the diencephalon. In the brain of both salmon and newt, the peak concentrations are measured in the hypothalamus and optic tectum (Matsunaga et al., 2004; Tsutsui et al., 2008; Haraguchi et al., 2015).
7α-hydroxypregnenolone synthesis in the brain is cyclic and driven by a different mechanism according to the specie.
- In male quail, a diurnal animal, it is inhibited by a melatonin-receptor mechanism after melatonin secretion from the pineal gland (Tsutsui et al., 2008).
- In male newt, a nocturnal animal, melatonin secretion stimulates its synthesis in the brain.
- Another regulating mechanism is observed in male newt where 7α-hydroxypregnenolone concentration peaks during the breeding period in response to prolactin signal (Matsunaga et al., 2004).
- In salmon, 7α-hydroxypregnenolone stays high during homing migration (Haraguchi et al., 2015). The endogenous factor regulating its synthesis has yet to be determined.
Thus, 7α-hydroxypregnenolone synthesis is regulated by the circadian cycle and/or by seasonal factors such as breeding and migration.

How it is measured or detected:
Detection and quantification of 7α-hydroxypregnenolone can be performed using GC-MS and/or HPLC analysis.
In vitro
- Cell not expressing CYP7B can be transfected with CYP7B cDNA and incubated in presence of pregnenolone and NADPH. Concentration of 7α-hydroxypregnenolone can be measured by HPLC analysis (Haraguchi et al., 2015).
- To distinguish 7α- and 7β-hydroxypregnenolone, HPLC analysis was performed (Tsutsui et al., 2008). Brain homogenates can be incubated in presence of pregnenolone and NADPH. Concentration of 7α-hydroxypregnenolone can be measured by HPLC analysis Haraguchi et al., 2015).
In vivo
The extracted steroids derived from brain homogenates and plasma can be measured using GC-MS analysis (Tsutsui et a;., 2008).

Taxonomic applicability:
The enzyme synthesizing 7α-hydroxypregnenolone is known to be conserved in chimpanzee, Rhesus monkey, dog, cow, mouse, rat, chicken, zebrafish, and frog. https://www.ncbi.nlm.nih.gov/homologene/3544

References:
Haraguchi, S., Koyama, T., Hasunuma, I., Vaudry, H., and Tsutsui, K. (2010). Prolactin increases the synthesis of 7alpha-hydroxypregnenolone, a key factor for induction of locomotor activity, in breeding male Newts. Endocrinology 151, 2211-2222.
Haraguchi, S., Yamamoto, Y., Suzuki, Y., Hyung Chang, J., Koyama, T., Sato, M., Mita, M., Ueda, H., and Tsutsui, K. (2015). 7alpha-Hydroxypregnenolone, a key neuronal modulator of locomotion, stimulates upstream migration by means of the dopaminergic system in salmon. Sci Rep 5, 12546.
Matsunaga, M., Ukena, K., Baulieu, E.E., and Tsutsui, K. (2004). 7alpha-Hydroxypregnenolone acts as a neuronal activator to stimulate locomotor activity of breeding newts by means of the dopaminergic system. Proc Natl Acad Sci U S A 101, 17282-17287.
Petkam, R., Renaud, R.L., Freitas, A.M., Canario, A.V., Raeside, J.I., Kime, D.E., and Leatherland, J.F. (2003). In vitro metabolism of pregnenolone to 7alpha-hydroxypregnenolone by rainbow trout embryos. Gen Comp Endocrinol 131, 241-249.
Tsutsui, K., Inoue, K., Miyabara, H., Suzuki, S., Ogura, Y., and Haraguchi, S. (2008). 7Alpha-hydroxypregnenolone mediates melatonin action underlying diurnal locomotor rhythms. J Neurosci 28, 2158-2167.
Tsutsui, K., and Yamazaki, T. (1995). Avian neurosteroids. I. Pregnenolone biosynthesis in the quail brain. Brain Res 678, 1-9.
Yau, J.L., Noble, J., Graham, M., and Seckl, J.R. (2006). Central administration of a cytochrome P450-7B product 7 alpha-hydroxypregnenolone improves spatial memory retention in cognitively impaired aged rats. J Neurosci 26, 11034-11040.